Pathway figure: Advancement in understanding the role of ferroptosis in rheumatoid arthritis
Paper: Advancement in understanding the role of ferroptosis in rheumatoid arthritis. Li Long, et al. Front Physiol. 2022;13:1036515. PMC9576928, F2
Text mining of the figure suggests these Homo sapiens genes: SLC3A2, SLC7A11, GSS, GSR, GPX4, FTL, FTH1, ALOX15, TFRC, NCOA4, ATG5, ATG7, STAT1, STEAP3, SCD, ACSL3, LOX, ACSL4, LPCAT3
Text mining of the figure suggests these Mus musculus genes: Slc3a2, Slc7a11, Gss, Gsr, Gpx4, Fth1, Alox15, Tfrc, Ncoa4, Atg5, Atg7, 106821731, Stat1, Steap3, Acsl3, Lox, Acsl4, Lpcat3

Caption: Mechanisms of Ferroptosis and its modulators in RA treatment. GSH, iron and lipid metabolism are the core components of ferroptosis. System Xc-/GPX4 axis is important for GSH synthesis. System Xc- transports cystine into the cells to generateγ-GCS along with glutamate, which is catalyzed by GSS. GSH is synthesized by γ-GCS and glycine. GSH acts as a GPX4 cofactor to convert PUFAs-OOH to PUFAs-OH. STEAP3 converted Fe3+ to Fe2+ in the endosomes, and the Influx of Fe2+ into the cytoplasm is mediated by DMT1 or ZIP14. In the cytoplasm, a small portion of Fe2+ remains in the LIP, and most of Fe2+ combines with ferritin for storage. NCOA4 aids in the autophagy of ferritin to provide Fe2+ by inducing ferritin degradation. The intracellular PUFAs-OOH reacts with Fe2+ to induce lipid peroxidation, eventually leading to ferroptosis. ALOX15 promotes lipid peroxidation, and CoQ10H2 inhibits lipid peroxidation. NADPH/FSP1/CoQ10 pathway is an antioxidant pathway parallel to GPX4. Glycine, SR9009, RSL3, and etanercept show positive effects on the treatment of RA patients by inducing ferroptosis, while G1dP3 plays a positive role in RA treatment by inhibiting ferroptosis. GSH:glutathione, System Xc-:glutamate reverse transporter, GPX4:glutathione peroxidase 4,γ-GCS:γ-glutamylcysteine synthetase, GSS:glutathione synthetase, PUFAs:Polyunsaturated fatty acids, STEAP3:Six-Transmembrane Epithelial Antigen of Prostate 3, DMT1:divalent metal ion transporter 1, ZIP14:ZRT- and IRT-like protein 14, LIP:labile iron pool, NCOA4:nuclear receptor coactivator 4, ALOX15:arachidonate lipoxygenase 15, CoQ10H2:Ubiquinol-10, FSP1:ferroptosis suppressor protein 1, CoQ10:coenzyme Q10, NAD(P)H:nicotinamide adenine dinucleotide phosphate, SR9009:REV-ERB agonist, RSL3:Ras-selective lethal small molecule 3, RA:rheumatoid arthritis, G1dP3:galectin-1 derived peptide 3.
